Relations of Homo sapiens GMPR in PathBank, through Pathway Commons
Pathway Commons derived these pairs by rule from the database's reactions. Any PMIDs belong to those reactions, and may not test the pair.

GMPR catalyses a step that follows the step catalysed by ASRGL1 [PMID 19839645]; CTH [PMID 10212249, 19261609, 23600844]; DCTD [PMID 7685356]; FTCD [PMID 12815595]; GNPDA1; HAL [PMID 8530107]; MAOA [PMID 3996536, 4156831, 11134050, 11812236]; SDS [PMID 18342636]; UPB1 [PMID 11508704].
GMPR catalyses a step that precedes the step catalysed by AQP8; ASRGL1; FTCD; HAL; UPB1.